Glycolysis, TCA cycle, fatty acid metabolism, l-threonine biosynthetic pathway, and their regulation in E
Expression regulation of multiple key genes to improve l-threonine in Escherichia coli. Lei Zhao, et al. Microb Cell Fact. 2020;19:46. PMC7041290, F1

The glycolysis, TCA cycle, fatty acid metabolism, l-threonine biosynthetic pathway, and their regulation in E. coli. Genes encoding for the corresponding metabolic enzymes are shown in italic. The genes regulated by IclR, ArcA, FadR, GadE and CpxR are labeled by the different symbols. GLU glucose, G6P glucose-6-phosphate, PEP phosphoenolpyruvate, PYR pyruvate, AcCoA acetyl-coA, CIT citrate, ICT isocitrate, α-KG α-ketoglutarate, SUC-CoA succinyl-CoA, SUC succinate, FUM fumarate, MAL malate, OAA oxaloacetate, ASP aspartate, THR threonine, FOR formate, Acy-ACP Acyl-ACP, En-ACP Enoyl-ACP, 3Ha-ACP 3-Hydroxyacyl-ACP, 3Ka-ACP 3-Ketoacyl-ACP, MaCoA Malonyl-CoA, 3HaCoA 3-Hydroxyacyl-CoA, EnCoA Enoyl-CoA, AcyCoA Acyl-CoA, 3KaCoA 3-Ketoacyl-CoA
